An enzyme

## Reaction
  butan-1-ol + a quinone = butanal + a quinol

## Reactions in KEGG
  1-Butanol + Quinone <=> Butanal + Hydroquinone (R11344)

## Substrates
  butan-1-ol; quinone

## Products
  butanal; quinol

Name of this enzyme: 1-butanol dehydrogenase (quinone)
EC 1.1.5.11
Class: Oxidoreductases > Acting on the CH-OH group of donors > With a quinone or similar compound as acceptor
Systematic name: butan-1-ol:quinone oxidoreductase
Also called: BOH

## Comment
  This periplasmic quinoprotein alcohol dehydrogenase, characterized from the bacterium Thauera butanivorans, is involved in butane degradation. It contains a tightly-bound pyrroloquinoline quinone (PQQ) cofactor. cf. EC 1.1.2.9, 1-butanol dehydrogenase (cytochrome c).

## Orthologs
  1-butanol dehydrogenase (quinone) (boh, K20937)

## History
  EC 1.1.5.11 created 2016

## References
  Vangnai AS et al. Two distinct alcohol dehydrogenases participate in butane metabolism by Pseudomonas butanovora. J Bacteriol 184:1916-24 (2002) PMID:11889098
  Vangnai AS et al. Roles for the two 1-butanol dehydrogenases of Pseudomonas butanovora in butane and 1-butanol metabolism. J Bacteriol 184:4343-50 (2002) PMID:12142403
